MNXR196261: pyrrole-2-carboxylate,NADH:oxygen oxidoreductase (5-hydroxylating)

Reaction: NADH (MNXM10) + pyrrole-2-carboxylate (MNXM1590) + H(+) (MNXM1) + O2 (MNXM735438) = 5-Hydroxypyrrole-2-carboxylate (MNXM1369816) + NAD(+) (MNXM8) + H2O (WATER)
Mass and charge balanced.
Compounds:
- NADH (MNXM10; chebi:57945), C21H27N7O14P2, charge -2, SMILES NC(=O)C1=CN([C@@H]2O[C@H](COP(=O)([O-])OP(=O)([O-])OC[C@H]3O[C@@H](N4C=NC5=C4N=CN=C5N)[C@H](O)[C@@H]3O)[C@@H](O)[C@H]2O)C=CC1
- pyrrole-2-carboxylate (MNXM1590; chebi:27660), C5H4NO2, charge -1, SMILES O=C([O-])C1=CC=CN1
- H(+) (MNXM1; mnx:PROTON), H, charge 1, SMILES [H+]
- O2 (MNXM735438; chebi:15379), O2, charge 0, SMILES O=O
- 5-Hydroxypyrrole-2-carboxylate (MNXM1369816; seedM:cpd20968), C5H4NO3, charge -1, SMILES O=C1C=CC(C(=O)[O-])N1
- NAD(+) (MNXM8; chebi:57540), C21H26N7O14P2, charge -1, SMILES NC(=O)C1=CC=C[N+]([C@@H]2O[C@H](COP(=O)([O-])OP(=O)([O-])OC[C@H]3O[C@@H](N4C=NC5=C4N=CN=C5N)[C@H](O)[C@@H]3O)[C@@H](O)[C@H]2O)=C1
- H2O (WATER; mnx:WATER), H2O, charge 0, SMILES [H]O[H]
EC numbers: 1.14.13.130 (pyrrole-2-carboxylate monooxygenase)

The same reaction in each source database:
- ModelSEED rxn16429 (pyrrole-2-carboxylate,NADH:oxygen oxidoreductase (5-hydroxylating); R09586; pyrrole-2-carboxylate monooxygenase; pyrrole-2-carboxylate oxygenase): NADH + O2 + H+ + Pyrrole-2-carboxylate = H2O + NAD + 5-Hydroxypyrrole-2-carboxylate
